Equation: hydrogen cyanide + L-cysteine = 3-cyano-L-alanine + hydrogen sulfide + H(+)
Left side:
- hydrogen cyanide: CHEBI:18407; formula CHN, charge 0; SMILES C#N
- L-cysteine [L-cysteine zwitterion]: CHEBI:35235; formula C3H7NO2S, charge 0; SMILES [NH3+][C@@H](CS)C(=O)[O-]
Right side:
- 3-cyano-L-alanine [3-cyano-L-alanine zwitterion]: CHEBI:77860; formula C4H6N2O2, charge 0; SMILES N#CC[C@H]([NH3+])C(=O)[O-]
- hydrogen sulfide [hydrosulfide]: CHEBI:29919; formula HS, charge -1; SMILES [SH-]
- H(+) [hydron]: CHEBI:15378; formula H, charge 1; SMILES [H+]
Reaction SMILES (left to right): C#N.[NH3+][C@@H](CS)C(=O)[O-]>>N#CC[C@H]([NH3+])C(=O)[O-].[H][S-].[H+]
Status: approved, chemically balanced.

Enzymes curated in Swiss-Prot (9 proteins, 5 organisms):
- Arabidopsis thaliana (Mouse-ear cress): CYSD1 (Q9S6Z7; experimental; PMID:10845460, PMID:10889265); CYSC1 (Q9S757; experimental; PMID:10845460, PMID:10889265); CYSD2 (Q9SXS7; experimental; PMID:10845460)
- Caenorhabditis elegans: cysl-2 (O45679; experimental; PMID:24100226)
- Malus domestica (Apple) (Pyrus malus): CAS2 (Q1KLZ1; experimental; PMID:17333023); CAS1 (Q1KLZ2; experimental; PMID:17333023)
- Solanum tuberosum (Potato): PCAS-1 (Q76MX2; experimental; PMID:10795315, PMID:11575729); PCAS-2 (Q9FS29; experimental; PMID:11575729)
- Spinacia oleracea (Spinach): CYSC (Q43153; experimental; PMID:10889265, PMID:10948226)

Literature: PMID:24100226, PMID:718168, PMID:17333023

Enzyme classification: EC 4.4.1.9, L-3-cyanoalanine synthase
Gene Ontology function: GO:0050017 L-3-cyanoalanine synthase activity
Cross-references: MetaCyc L-3-CYANOALANINE-SYNTHASE-RXN; KEGG R03524
Rhea entry RHEA:17821.
